Reaction: Oxidized glutathione + Protein dithiol <-> 2 Reduced glutathione + Protein disulfide (SABIO-RK)
Pathways: Glutathione metabolism; Metabolic pathways
KEGG Reaction: R03915